Compound: Coenzyme F420
KEGG compound C00876
Also called: Oxidized coenzyme F420; Coenzyme gamma-F420-2

## Properties
  Formula: C29H36N5O18P
  Exact mass: 773.1793
  Mol weight: 773.59

## Reactions
  Coenzyme F420 + Hydrogen <=> Reduced coenzyme F420 (R03025, EC 1.12.98.1)
  5,10-Methylenetetrahydromethanopterin + Coenzyme F420 + H+ <=> 5,10-Methenyltetrahydromethanopterin + Reduced coenzyme F420 (R04456, EC 1.5.98.1)
  5,10-Methylenetetrahydromethanopterin + Reduced coenzyme F420 <=> 5-Methyl-5,6,7,8-tetrahydromethanopterin + Coenzyme F420 (R04464, EC 1.5.98.2)
  Tetracycline + Coenzyme F420 <=> 5a,11a-Dehydrotetracycline + Reduced coenzyme F420 (R05459, EC 1.3.98.4)
  Oxytetracycline + Coenzyme F420 <=> 5a,11a-Dehydrooxytetracycline + Reduced coenzyme F420 (R09192, EC 1.3.98.4)
  Coenzyme F420-1 + GTP + L-Glutamate <=> Coenzyme F420 + GDP + Orthophosphate (R09400, EC 6.3.2.34)
  ATP + Coenzyme F420 + L-Glutamate <=> ADP + Coenzyme F420-3 + Orthophosphate (R09401, EC 6.3.2.32)
  D-Glucose 6-phosphate + Coenzyme F420 <=> D-Glucono-1,5-lactone 6-phosphate + Reduced coenzyme F420 (R09550, EC 1.1.98.2)
  Reduced coenzyme F420 + NADP+ <=> Coenzyme F420 + NADPH + H+ (R09749, EC 1.5.1.40)
  Hydroquinone + Coenzyme F420 <=> Quinone + Reduced coenzyme F420 (R10572, EC 1.1.98.4)
  Secondary alcohol + Coenzyme F420 <=> Ketone + Reduced coenzyme F420 (R10574, EC 1.1.98.5)
  2 Reduced coenzyme F420 + Oxygen <=> 2 Coenzyme F420 + 2 H2O (R10602, EC 1.5.3.22)
  Reduced coenzyme F420 + 2 Oxidized ferredoxin <=> Coenzyme F420 + 2 Reduced ferredoxin + 2 H+ (R10603, EC 1.5.7.2)
  Formate + Coenzyme F420 <=> CO2 + Reduced coenzyme F420 (R10797, EC 1.17.98.3)
  Hydrogen sulfide + 3 Coenzyme F420 + 3 H2O <=> Sulfite + 3 Reduced coenzyme F420 (R10803, EC 1.8.98.3)
  Reduced coenzyme F420 + Methanophenazine <=> Coenzyme F420 + Dihydromethanophenazine (R11874, EC 1.5.98.3)
  Coenzyme B + Coenzyme M + 2 Coenzyme F420 + 2 Reduced ferredoxin + 2 H+ <=> Coenzyme M 7-mercaptoheptanoylthreonine-phosphate heterodisulfide + 2 Reduced coenzyme F420 + 2 Oxidized ferredoxin (R11928, EC 1.8.98.4)
  Thioredoxin + Coenzyme F420 <=> Thioredoxin disulfide + Reduced coenzyme F420 (R13529, EC 1.8.98.8)

## Pathways
  Methane metabolism (map00680)
  Metabolic pathways (map01100)
  Microbial metabolism in diverse environments (map01120)
  Biosynthesis of cofactors (map01240)

## Modules
  F420 biosynthesis, archaea (M00378)

## Cross-references
  CAS: 64885-97-8
  PubChem: 4132
  ChEBI: 16848
  PDB-CCD: F42[PDBj]
